MetaCyc pathway class: Norlignan Biosynthesis

ModelSEED biochemistry holds 4 reactions in this class.

Broader classes: Phenylpropanoid Derivative Biosynthesis; Secondary Metabolite Biosynthesis

Reactions placed directly in the class:
rxn47844 | coumarate acyltransferase | 4-Coumaroyl-CoA + p-Coumaryl alcohol <=> CoA + 4-coumaryl-4-coumarate | dG'0 -1.3 +/- 0.6 kcal/mol (eQuilibrator)
rxn42462 | unnamed reaction | 4-coumaryl-4-coumarate => CO2 + (7R)-(E)-hinokiresinol
rxn43312 | unnamed reaction | 4-coumaryl-4-coumarate => CO2 + cis-Hinokiresinol
rxn45205 | unnamed reaction | 4-coumaryl-4-coumarate => CO2 + (7S)-(E)-hinokiresinol